luteolin triglucuronide biosynthesis

Organisms with evidence: not recorded in this copy
Source: MetaCyc

Reactions in order:
1. UDP-α-D-glucuronate + luteolin => luteolin 7-O-β-D-glucuronide + UDP (EC 2.4.1.189; LUTEOLIN-7-O-GLUCORONOSYLTRANSFERASE-RXN)
   enzyme: luteolin 7-O-glucuronosyltransferase, gene not recorded; activated by Ca2+, Mg2+; inhibited by UDP (uncompetitive), luteolin
2. UDP-α-D-glucuronate + luteolin 7-O-β-D-glucuronide => luteolin 7-O-β-D-diglucuronide + UDP + H+ (EC 2.4.1.190; 2.4.1.190-RXN)
   enzyme: luteolin-7-O-glucuronide 2''-O-glucuronosyltransferase, gene not recorded; activated by Mg2+, Ca2+; inhibited by luteolin, UDP (uncompetitive)
3. UDP-α-D-glucuronate + luteolin 7-O-β-D-diglucuronide => H+ + UDP + luteolin 7-O-[β-D-glucosyluronate-(1,2)-β-D-glucosiduronate]-4'-O-β-D-glucosiduronate (EC 2.4.1.191; 2.4.1.191-RXN)
   enzyme: luteolin-7-O-diglucuronide 4'-O-glucuronosyltransferase, gene not recorded; inhibited by luteolin, UDP (uncompetitive)

Identifier: PWY-7444
Pathway class: Flavone Biosynthesis
Linked pathways: luteolin 7-O-[β-D-glucosyluronate-(1,2)-β-D-glucosiduronate]-4'-O-β-D-glucosiduronate -> luteolin triglucuronide degradation; luteolin -> luteolin biosynthesis
Expected taxonomic range: Magnoliopsida
Expected taxonomic range: Magnoliopsida
